Mia3 (MGI:MGI:2443183)
Organism: Mus musculus
Type: Gene Ontology causal activity model

Annotated activities:
- Mia3 acts causally upstream of or within positive regulation of bone mineralization [mutant phenotype: PMID 21606205]
- Mia3 acts causally upstream of or within collagen fibril organization [mutant phenotype: PMID 21606205]
- Mia3 acts causally upstream of or within chondrocyte development [mutant phenotype: PMID 21606205]
Other statements:
- Mia3 (located in endoplasmic reticulum membrane (part of chondrocyte)) [direct assay: PMID 21606205]